A biochemical reaction

## Equation
Progesterone + [Reduced NADPH---hemoprotein reductase] + Oxygen <=> 17alpha-Hydroxyprogesterone + [Oxidized NADPH---hemoprotein reductase] + H2O

## Compounds
H2O (C00001, H2O)
Oxygen (C00007, O2)
Progesterone (C00410, C21H30O2)
17alpha-Hydroxyprogesterone (C01176, C21H30O3)
[Reduced NADPH---hemoprotein reductase] (C03024)
[Oxidized NADPH---hemoprotein reductase] (C03161)

## Substrate-product pairs
Progesterone / 17alpha-Hydroxyprogesterone (RC00660)

## Pathways
Steroid hormone biosynthesis (map00140)
Metabolic pathways (map01100)

## Modules
C21-Steroid hormone biosynthesis, progesterone => cortisol/cortisone (M00109)

This reaction is progesterone,NADPH-hemoprotein reductase:oxygen oxidoreductase (17alpha-hydroxylating).
KEGG reaction R02211

## Enzymes
1.14.99.10 Transferred to (EC 1.14.14.19)

## Orthologs
steroid 17alpha-monooxygenase / 17alpha-hydroxyprogesterone deacetylase (CYP17A, K00512): human CYP17A1

## Cross-references
RHEA: 46311

## References
Nakajin S and Hall PF. Microsomal cytochrome P-450 from neonatal pig testis. Purification and properties of A C21 steroid side-chain cleavage system (17 alpha-hydroxylase-C17,20 lyase). J Biol Chem 256:3871-6 (1981) PMID:6971291
Gilep AA et al. Molecular cloning and heterologous expression in E. coli of cytochrome P45017alpha. Comparison of structural and functional properties of substrate-specific cytochromes P450 from different species. Biochemistry (Mosc) 68:86-98 (2003) PMID:12693981
